MNXR112083: (2E,6E)-farnesyl-diphosphate diphosphate-lyase (longifolene-forming)

Reaction: diphosphate + longifolene = (2E,6E)-farnesyl diphosphate
Mass and charge balanced.
EC numbers: 4.2.3.56 (gamma-humulene synthase); 4.2.3.58 (longifolene synthase)

The same reaction in each source database:
- KEGG R08542 ((2E,6E)-farnesyl-diphosphate diphosphate-lyase (longifolene-forming)): trans,trans-Farnesyl diphosphate <=> Longifolene + Diphosphate
- MetaCyc RXN-8540: (2E,6E)-farnesyl diphosphate => longifolene + diphosphate
- Rhea 25464: (2E,6E)-farnesyl diphosphate = longifolene + diphosphate
- ModelSEED rxn12183 ((2E,6E)-Farnesyl-diphosphate diphosphate-lyase (longifolene-forming); (2E,6E)-farnesyl-diphosphate diphosphate-lyase (longifolene-forming); R08542; longifolene synthase): Farnesyldiphosphate = PPi + H+ + Longifolene
